# PNPLA1 (Omega-hydroxyceramide transacylase, Q8N8W4), Homo sapiens

Lipid metabolism enzyme curated in SwissLipids (SLP:000001823). Curated reactions: 1.

- 1 N-(30-hydroxytriacontanoyl)-sphing-4-enine + 1 1,2,3-tri-(9Z,12Z-octadecadienoyl)-sn-glycerol => 1 di-(9Z,12Z)-octadecadienoylglycerol + 1 N-[30-(9Z,12Z-octadecadienoyloxy)-triacontanoyl]-sphing-4-enine [RHEA:55265]